Parathion
Homo sapiens, Comparative Toxicogenomics Database, MeSH D010278

Parathion results in increased methylation of promoter:
- A4GALT, ABCA1, ABCA5, ABHD12B, ACOT11, ACTL9, ACVR1C, ADAM23, ADAMTS1, ADAMTS5, ADCY2, ADCY8, ADGRL2, ADRB2, AFAP1, AFF2, AFG3L1P, AHRR, AK5, AKR1B1, ALCAM, ALDH1A3, ALK, ALKAL1, ALKBH3, ALX3, ALX4, AMPH, ANKRD20A11P, ANKRD29, ANKRD7, ANOS1, ANTXR1, APCDD1L, APOA1, APP, ARAP2, ARHGAP29, ARHGEF16, ARL4C, ARMCX2, ASPH, ASTN2, ASZ1, ATP10A, ATP11AUN, ATP1A4, ATRNL1, ATRX, ATXN1, B4GALNT2, BACE2, BAK1, BANK1, BANP, BARHL1, BDKRB2, BEND5, BEND7, BEX2, BICDL1, BIK, BMERB1, BMPER, BPIFB6, BSCL2, BTG4, C3orf22, CA3, CABYR, CADM3, CALN1, CAMTA2, CARTPT, CAVIN3, CCDC38, CCDC74B, CCN2, CCN5, CCN6, CCNO, CCR8, CD226, CD302, CD38, CD48, CD70, CD72, CD8A, CDC42EP5, CDH8, CDHR1, CDK10, CFAP46, CFAP65, CFB, CHAD, CHRNA3, CIMAP2, CITED4, CKMT2, CLCA2, CLDN1, CLDN19, CLDN6, CLEC14A, CLEC4A, CLIC6, CLSTN2, CNTNAP2, COL14A1, COL1A1, COL4A3, COL6A3, COLCA1, CPE, CRABP1, CRISPLD1, CRMP1, CRYBG1, CSF2RB, CSH1, CSH2, CTNND2, CXCL14, CYP26A1, CYP2W1, CYTL1, DAB1, DAZL, DCC, DDO, DEFB132, DHX58, DIRAS2, DIRAS3, DKK1, DLX5, DMRT2, DNAH10, DNAJB8, DNAJC5B, DPYSL5, DRD1, DSC1, DSC3, DUOXA2, DUSP4, DUSP6, DYRK1B (PMID 22847954)
- DZIP1, ECHDC3, ELOA2, ELOVL1, ENTREP3, EPB41L1, EPHA4, EPHA7, EPHX4, EPS8, EPX, ERC2, ERP27, ESRP1, ESYT3, EVA1C, EYA4, FABP5, FABP7, FAM111B, SIRAL2, FAM151A, FAM221A, FAM3B, FAM3D, FARP1, FCGBP, FERMT1, FGF12, FGFRL1, FIGN, FLRT2, FLT3, FNDC9, FOXA1, FOXB1, FOXD3, FOXJ1, FOXO4, FRMD5, FSTL1, FSTL5, FXYD7, FZD9, GABRA2, GAD1, GADD45G, GALNT10, GALP, GALR1, GAREM1, GAS2L2, GATA4, GATA5, GBGT1, GCNT3, GDAP1L1, GDF7, GHRH, GJA3, GJA4, GJB2, GLB1L3, GLIPR1L1, GLIS1, GLT1D1, GLUD2, GNAI1, GNG7, GPM6A, GPR150, GPR15LG, GPR45, GPR55, GPR83, GRB14, GRIA4, GRIK3, GRIN2C, GRK3, GRM2, GRM7, GSC, GSTM5, GSX2, GTSF1L, GUCY1A2, GUCY2D, H4C16, HAL, HAPLN3, HCAR3, HCRTR1, HDAC5, HHIP, HHIPL1, HLA-DMA, HLF, HLX, HNF4A, HOXA13, HOXA2, HOXA4, HOXA9, HOXD8, HRH2, HS3ST2, HSBP1, HSD17B3, HSD3B7, HSPA2, HTRA1, HUNK, HYDIN, IGF2, IGFBP3, IL10, IL17RC, IL34, INAVA, INHA, INHBB, IRF8, IRX4, ITGA6, IZUMO1, JAKMIP1, JAKMIP3, JAM2, JAM3, KCNA5, KCNE1, KCNG3, KCNK12, KCNK9, KHDRBS2, KIF1A, KIR3DX1, KLF17, KLHL40, KLK10, KLK14, KLK15, KRT4, KRT73, KRT78, LAIR1, LAIR2, LAMA2, LARGE1 (PMID 22847954)
- LCN1, LEP, LGMN, LGR5, LHFPL6, LHX1, LIG4, LILRA4, LNX1, LPA, LPAR1, LRIG3, LRRC56, LTF, LY86, MACROH2A2, MAEL, MAF, MALL, MASP1, MATK, MATN3, MBP, MCHR1, ME3, MEGF10, METTL27, MGMT, MICU3, MIIP, MIR7-3HG, MIXL1, MN1, MOCS1, MOGAT2, MOXD1, MPRIP, MRGPRX3, MROH7, MT1F, MT1H, MT3, MTARC1, MTNR1A, MYCN, MYOCD, MYOZ1, MYRIP, NAT16, NCAM1, NECTIN1, NEFM, NELL1, NETO1, NEUROD2, NEUROG3, NFAM1, NGEF, NGFR, NHS, NMBR, NPHP1, NPPC, NPR3, NPTX2, NR2E3, NRAP, NRG1, NRG2, NRN1, NRN1L, NRP2, NTRK3, NTSR1, NUCB1, NXN, OBP2A, OBP2B, OLFML1, OLFML2A, OLFML3, OLIG3, OR10A5, OXCT1, OXER1, P2RY4, PADI2, PAG1, PAGE4, PAK1, PAM, PAX7, PCDHGB7, PDE9A, PDX1, PENK, PGAP4, PGCKA1, PGM1, PHOX2A, PHYHIPL, PI15, PIK3C2B, PIK3CD, PIK3R1, PIN4, PKD2L1, PKP1, PLA2G12B, PLA2G7, PLCG2, PLEKHS1, PLK2, PLOD2, PLS3, PLXDC2, POU4F2, PPM1N, PPP1R1A, PRDM14, PRDM16, PRDM2, PROC, PRR34, PRRT1, PRSS2, PRSS23, PRSS3, PTGER2, PTPN13, PTPN6, PTPRF, PTPRG, PTPRK, PTPRO, PTPRT, PTX3, PYCARD, QRFPR, R3HDML, RAB27B, RAB36, RAB37, RAB3C, RAB4A, RAB8A, RAMP1, RARA, RASEF, RASGRF1 (PMID 22847954)
- RBP1, RBP4, RBP7, RBPMS, REG4, RERG, RET, REXO4, RFLNA, RFTN1, RFX4, RFX6, RGS17, RIC3, RIMKLA, RMND5A, RNASE2, RNF186, ROBO4, ROR1, RPRML, RTKN2, RUNDC3B, RUNX3, RYR2, S1PR1, SALL1, SASH1, SBSN, SDR16C5, SEMA6A, SFRP2, SFTPC, SGCG, SH3GL2, SHOC1, SIGLEC7, SIRPA, SIX6, SLC13A5, SLC15A1, SLC16A10, SLC16A11, SLC16A12, SLC1A1, SLC22A1, SLC22A14, SLC22A3, SLC25A5, SLC30A2, SLC34A2, SLC44A2, SLC44A4, SLC44A5, SLC5A8, SLC6A18, SLC6A2, SLC6A20, SLC8A3, SLC9A7, SLIT3, SLITRK3, SND1-IT1, SNRPN, SOST, SOX2, SOX21, SP140, SP6, SPHKAP, SPTBN1, SSC4D, SSPN, SST, SSTR2, ST14, ST6GAL2, ST6GALNAC5, STAC2, SV2A, SV2B, SYCP1, SYDE1, SYP, SYT17, SYT2, TACR2, TAFA4, TBX19, TBX20, TBX3, TBX5, TCEAL1, TCERG1L, TCP10L, TDRD5, TEKT5, TERT, TFAP2C, TFCP2, TFE3, TFPI2, TIE1, TIMM13, TIMP4, TLE4, TLR2, TLX2, TMEFF2, TMEM121, TMEM132D, TMEM171, TMEM176A, TMEM45B, TMEM59L, TMSB15A, TNFRSF10C, TNFRSF11B, TNFRSF25, TNNT2, TP53I11, TRH, TRHDE, TRIM60, TRIM9, TTC22, TTR, TWIST1, UBE2L6, UCN3, UCP1, UHRF1, USP51, UTF1, VASH1, VEGFC, VGLL2, VLDLR, VSTM4, VTN, WDR41, WFDC2, WRAP73, WWTR1, XAGE2, YAP1, ZBED2, ZBTB32, TSLIG1, ZC3H3 (PMID 22847954)
- ZFHX3, ZFP82, ZIC1, ZIC3, ZMYM3, ZNF132, ZNF136, ZNF154, ZNF264, ZNF285, ZNF345, ZNF365, ZNF491, ZNF503, ZNF549, ZNF550, ZNF559, ZNF570, ZNF585B, ZNF597, ZNF662, ZNF671, ZNF702P (PMID 22847954)

Parathion results in decreased methylation of promoter:
- AGA, AGAP1, AGO4, AP3B1, ARAP3, ARPC2, CA11, CARD8, CCDC112, CCL27, CD22, CD47, CD53, CDC42BPA, CLCN4, CLIC1, CR1, DNAH3, ELMO2, ERVFRD-1, FBXO25, FYB1, GALNT6, GJB7, GJC1, GMFG, GPKOW, GPR137B, GPR78, H19, HEPACAM2, HES6, IGFBP6, IGFLR1, IGL, IL1R1, KCNS3, KLHL6, LAPTM5, LGALS12, LINC00477, MANEAL, MPZL3, NHERF4, NTNG2, NUPR1, PABIR3, PCED1B, PHLDA1, PIP4K2A, PLCB2, PLD4, PLXDC1, PPM1M, PPP1R26, PTPN18, RAP1A, RAP1GAP, RNF2, RPL31, S100A4, SCN9A, SCP2, SEC14L1, SF3B5, SFRP4, SLC15A4, SLC2A13, SLCO3A1, SPATA46, SRP9, SSX4, ST6GAL1, STING1, TMEM41A, TRIB3, TRMT44, UBE4A, UGT1A6, WAS, ZDHHC4, ZFP69B, ZFR, ZNF19, ZNF23, ZNF445, ZNF583 (PMID 22847954)

Parathion results in increased expression of mRNA:
- ABL1, CCNA1, CCND3, CCNE1, CCNE2, CDC20, CDK1, CDKN2A, MCM2, MCM3, MCM4, MCM6 (PMID 17390078)
- CHST5, CHST6, CHST7, CYP2F1, CYP3A7, CYP4F3, GSTP1, GSTT2, MGST1, MT1X, TPMT, UGT1A1 (PMID 17982697)
- CYP1A1, CYP1A2, CYP2A6, CYP2B6, CYP2C9, CYP3A4 (PMID 26196221)
- IL1B, PDGFA, TGFB1, TNF (PMID 30978295)
- CCNC, CDC6, CDKN1A (PMID 17622325)

Parathion results in increased expression of protein:
- CTNNB1, DVL2, EGFR, EZR, KIT, NOTCH4, RAC3, RHOA, TRIO (PMID 17390078)
- CYP2A6, CYP3A4 (PMID 26196221)
- HRAS (PMID 19787260)
- PON2 (PMID 36058312)
- TNF (PMID 30978295)
- TP53 (PMID 12762645)

Parathion results in decreased expression of mRNA:
- CCNA2, CDKN2C, CKS1B (PMID 17622325)
- PON2 (PMID 36058312)
- TAT (PMID 26196221)

Parathion results in decreased activity of protein:
- ACHE, BCHE (PMID 18617161)
- ESR1 (PMID 22562034)
- NR3C1 (PMID 26196221)

Parathion results in increased activity of protein:
- AHR, NR1I2 (PMID 26196221)
- CASP3 (PMID 11032765)
- NR1I3 (PMID 28927721)

Parathion binds to protein:
- ABCB1 (PMID 8917702)
- ALB (PMID 14700528)
- CHRM2 (PMID 36058312)

Parathion metabolite results in decreased activity of protein:
- ACHE (PMID 33844597)

Parathion results in decreased expression of protein:
- BCL2 (PMID 36058312)

Parathion results in increased cleavage of protein:
- CASP3 (PMID 36058312)

Parathion results in increased expression of:
- PCNA (PMID 12762645)

Parathion metabolite affects the activity of protein:
- TP53 (PMID 35435491)

Parathion results in increased expression of protein mutant form:
- TP53 (PMID 17390078)

Interactions in context:
- ABCB1 protein results in decreased export of Parathion (PMID 8917702)
- Parathion inhibits the reaction [ABCB1 protein results in increased export of Doxorubicin] (PMID 8917702)
- [Parathion co-treated with Atropine] results in increased expression of ABL1 mRNA (PMID 17390078)
- [Methyl Parathion co-treated with Parathion] results in decreased activity of ACHE protein (PMID 1512808)
- [Parathion co-treated with Dichlorvos] results in decreased activity of ACHE protein (PMID 4859365)
- Parathion results in decreased expression of and results in decreased activity of ACHE protein (PMID 28174098)
- Dihydrotestosterone inhibits the reaction [Parathion results in increased activity of AR protein] (PMID 15064155)
- Parathion inhibits the reaction [Dihydrotestosterone results in increased activity of AR protein] (PMID 17980950)
- [Methyl Parathion co-treated with Parathion] results in decreased activity of BCHE protein (PMID 1512808)
- acetyl-aspartyl-glutamyl-valyl-aspartal inhibits the reaction [Parathion results in increased activity of CASP3 protein] (PMID 11032765)
- acetyl-isoleucyl-glutamyl-threonyl-aspartyl-aldehyde inhibits the reaction [Parathion results in increased activity of CASP3 protein] (PMID 11032765)
- Cyclosporine inhibits the reaction [Parathion results in increased activity of CASP3 protein] (PMID 11032765)
- [Parathion co-treated with Atropine] results in increased expression of CCNA1 mRNA (PMID 17390078)
- [Estradiol co-treated with Parathion] results in decreased expression of CCNA2 mRNA (PMID 17622325)
- [Parathion co-treated with Atropine] results in increased expression of CCND3 mRNA (PMID 17390078)
- [Parathion co-treated with Atropine] results in increased expression of CCNE1 mRNA (PMID 17390078)
- [Parathion co-treated with Atropine] results in increased expression of CCNE2 mRNA (PMID 17390078)
- [Parathion co-treated with Atropine] results in increased expression of CDC20 mRNA (PMID 17390078)
- [Parathion co-treated with Atropine] results in increased expression of CDC6 mRNA (PMID 17390078)
- [Parathion co-treated with Atropine] results in increased expression of CDK1 mRNA (PMID 17390078)
- [Parathion co-treated with Estradiol] results in increased expression of CHST5 mRNA (PMID 17982697)
- [Parathion co-treated with Estradiol] results in increased expression of CHST6 mRNA (PMID 17982697)
- [Parathion co-treated with Estradiol] results in increased expression of CHST7 mRNA (PMID 17982697)
- Atropine inhibits the reaction [Parathion results in increased expression of CTNNB1 protein] (PMID 17390078)
- Atropine inhibits the reaction [Parathion results in increased expression of CTNNB1 protein mutant form] (PMID 17390078)
- 3'-methoxy-4'-nitroflavone inhibits the reaction [Parathion results in increased expression of CYP1A1 mRNA] (PMID 26196221)
- CYP1A2 protein affects the metabolism of Parathion (PMID 12669189, 15557345, 17079358)
- CYP2B6 protein affects the metabolism of Parathion (PMID 15557345, 17079358)
- CYP2B6 protein results in decreased sulfation of Parathion (PMID 17079358)
- CYP2C19 protein affects the metabolism of Parathion (PMID 12669189, 17079358)
- CYP2C8 protein affects the metabolism of Parathion (PMID 12669189)
- CYP2C9 protein affects the metabolism of Parathion (PMID 17079358)
- CYP2D6 protein affects the metabolism of Parathion (PMID 12669189)
- CYP2E1 protein affects the metabolism of Parathion (PMID 12669189)
- [Parathion co-treated with Estradiol] results in increased expression of CYP2F1 mRNA (PMID 17982697)
- CYP3A4 protein affects the metabolism of Parathion (PMID 12669189, 17079358, 17110060)
- CYP3A5 protein affects the metabolism of Parathion (PMID 12669189, 17079358, 17110060)
- CYP3A7 protein affects the metabolism of Parathion (PMID 17079358, 17110060)
- [Parathion co-treated with Estradiol] results in increased expression of CYP4F3 mRNA (PMID 17982697)
- DDB2 gene SNP affects the susceptibility to Parathion (PMID 22102698)
- [Parathion co-treated with Estrogens] results in increased expression of DVL1 mRNA (PMID 18204794)
- Atropine inhibits the reaction [Parathion results in increased expression of DVL2 protein] (PMID 17390078)
- Atropine inhibits the reaction [Parathion results in increased expression of EGFR protein] (PMID 17390078)
- [Parathion co-treated with Estradiol] results in increased expression of EGFR protein (PMID 17622325)
- Atropine inhibits the reaction [Parathion results in increased expression of EZR protein] (PMID 17390078)
- GC gene SNP affects the susceptibility to Parathion (PMID 23833127)
- [Parathion co-treated with Estrogens] results in increased expression of HRAS mRNA (PMID 18204794)
- Atropine inhibits the reaction [Parathion results in increased expression of KIT protein] (PMID 17390078)
- [Parathion co-treated with Estradiol] results in increased expression of KIT protein (PMID 17622325)
- [Parathion co-treated with Estrogens] results in increased expression of MCM2 mRNA (PMID 18204794)
- [Parathion co-treated with Atropine] results in increased expression of MCM4 mRNA (PMID 17390078)
- [Estradiol co-treated with Parathion] results in increased expression of MCM6 mRNA (PMID 17622325)
- [Parathion co-treated with Atropine] results in increased expression of MCM6 mRNA (PMID 17390078)
- [Estradiol co-treated with Parathion] results in increased expression of MDM2 mRNA (PMID 17622325)
- [Parathion co-treated with Estradiol] results in increased expression of MGST1 mRNA (PMID 17982697)
- [Parathion co-treated with Estradiol] results in decreased expression of MT1A mRNA (PMID 17982697)
- [Parathion co-treated with Estradiol] results in decreased expression of MT1E mRNA (PMID 17982697)
- [Parathion co-treated with Estradiol] results in decreased expression of MT1G mRNA (PMID 17982697)
- [Parathion co-treated with Estradiol] results in decreased expression of MT1H mRNA (PMID 17982697)
- [Parathion co-treated with Estradiol] results in decreased expression of MT1L mRNA (PMID 17982697)
- [Parathion co-treated with Estradiol] results in decreased expression of MT1X mRNA (PMID 17982697)
- [Parathion co-treated with Estradiol] results in decreased expression of MT2A mRNA (PMID 17982697)
- Atropine inhibits the reaction [Parathion results in increased expression of NOTCH4 protein] (PMID 17390078)
- Parathion binds to and results in increased activity of NR1I2 protein (PMID 21115097)
- Parathion inhibits the reaction [Dexamethasone results in increased activity of NR3C1 protein] (PMID 26196221)
- Atropine inhibits the reaction [Parathion results in increased expression of PCNA] (PMID 12762645)
- PON1 gene mutant form results in increased metabolism of Parathion (PMID 12625227)
- PON1 protein results in increased hydrolysis of Parathion (PMID 16331452)
- Atropine inhibits the reaction [Parathion results in increased expression of RAC3 protein] (PMID 17390078)
- [Parathion co-treated with Estradiol] results in increased expression of RAC3 protein (PMID 17622325)
- Atropine inhibits the reaction [Parathion results in increased expression of RHOA protein] (PMID 17390078)
- [Parathion co-treated with Estradiol] results in increased expression of RHOA protein (PMID 17622325)
- RXRB gene SNP affects the susceptibility to Parathion (PMID 23833127)
- Atropine inhibits the reaction [Parathion results in increased expression of TP53 protein] (PMID 12762645)
- [Parathion co-treated with Estradiol] results in increased expression of TP53 protein mutant form (PMID 17622325)
- [Parathion co-treated with Estrogens] results in increased expression of TP53I3 mRNA (PMID 18204794)
- [Parathion co-treated with Estradiol] results in decreased expression of TPMT mRNA (PMID 17982697)
- Atropine inhibits the reaction [Parathion results in increased expression of TRIO protein] (PMID 17390078)
- [Parathion co-treated with Estradiol] results in increased expression of TRIO protein (PMID 17622325)

Effects on cell and tissue processes:
- Parathion results in decreased activation of protein kinase B activity, in Neural Stem Cells, Cell Line, Tumor (PMID 36058312)
- [Parathion results in increased positive regulation of hydrolase activity] which results in increased arylesterase activity, in Neural Stem Cells, Cell Line, Tumor (PMID 36058312)
- Parathion affects bone cell development, in Bone Marrow, Mesenchymal Stem Cells, Cells, Cultured (PMID 28174098)
- Parathion results in decreased cell population proliferation, in Bone Marrow, Mesenchymal Stem Cells, Cells, Cultured (PMID 28174098)
- Parathion affects fat cell differentiation, in Bone Marrow, Mesenchymal Stem Cells, Cells, Cultured (PMID 28174098)
- Parathion results in increased glutathione metabolic process, in Neural Stem Cells, Cell Line, Tumor (PMID 36058312)
- [Parathion results in increased glutathione metabolic process] which results in increased abundance of Glutathione, in Neural Stem Cells, Cell Line, Tumor (PMID 36058312)
- Parathion results in increased membrane lipid catabolic process, in Cell Line, Tumor, Cell Membrane (PMID 36458919)
- Parathion results in increased negative regulation of cellular metabolic process, in Neural Stem Cells, Cell Line, Tumor (PMID 36058312)
- Cyclosporine inhibits the reaction [Parathion results in increased positive regulation of apoptotic process], in Neural Stem Cells, Cell Line, Tumor (PMID 11032765)
- Parathion results in increased positive regulation of apoptotic process, in Neural Stem Cells, Cell Line, Tumor (PMID 11032765, 36058312)
- Parathion results in increased positive regulation of apoptotic process, in Cell Line, Tumor (PMID 36458919)
- Parathion results in increased positive regulation of cell death, in Hep G2 Cells (PMID 26196221)
- Parathion results in increased positive regulation of cell death, in HEK293 Cells (PMID 26196221)
- Parathion results in increased positive regulation of hydrolase activity, in Neural Stem Cells, Cell Line, Tumor (PMID 36058312)
- Parathion results in increased positive regulation of NF-kappaB transcription factor activity, in Macrophages, Cell Line, Tumor (PMID 30978295)
- Acetylcysteine inhibits the reaction [[Parathion results in increased positive regulation of reactive oxygen species biosynthetic process] which results in increased abundance of Reactive Oxygen Species], in Cell Line, Tumor (PMID 36458919)
- [Parathion results in increased positive regulation of reactive oxygen species biosynthetic process] which results in increased abundance of Reactive Oxygen Species, in Cell Line, Tumor (PMID 36458919)
- Parathion affects regulation of mitochondrial membrane potential, in Cell Line, Tumor, Mitochondria, Mitochondrial Membranes (PMID 36458919)
